microRNA: gga-miR-9-5p
Species: Gallus gallus
Database: miRTarBase
Content: experimentally tested microRNA to target interactions; genes are those of the organism named

Repressed targets with strong evidence (2):
- FOXP1 (forkhead box P1): GFP reporter assay, In situ hybridization, Luciferase reporter assay, Western blot (site UUUUUUCCUAAAAUUACCAAAGA); PMID 21248104
- ONECUT3 (one cut homeobox 3): GFP reporter assay, Luciferase reporter assay, Western blot, qRT-PCR (site CCAAAGA, ACCAAAGA); GFP reporter assay, Luciferase reporter assay, Western blot, qRT-PCR; PMID 24374159
